Fgf22 (MGI:MGI:1914362)
GO-CAM causal activity model. Organism: Mus musculus.

Annotated activities:
- Fgf22 has protein binding; input Fgfbp1 [physical interaction: PMID 15806171]
Other statements:
- Fgf22 (located in Golgi apparatus) [direct assay: PMID 12837279]
- Fgf22 (located in cell surface) [direct assay: PMID 12837279]
- Fgf22 (located in not extracellular region) [direct assay: PMID 12837279]
- Fgf22 (located in nucleolus) [direct assay: PMID 12837279]